MNXR168608: long-chain acyl-CoA omega-monooxygenase

Reaction: reduced [NADPH--hemoprotein reductase] (MNXM1090405) + O2 (MNXM735438) + (9Z,12Z)-octadecadienoyl-CoA (MNXM735506) = oxidized [NADPH--hemoprotein reductase] (MNXM1090406) + (9Z,12Z)-18-hydroxyoctadecadienoyl-CoA (MNXM146247) + H2O (WATER)
Not balanced or not checked.
Compounds:
- reduced [NADPH--hemoprotein reductase] (MNXM1090405; rheaG:11964)
- O2 (MNXM735438; chebi:15379), O2, charge 0, SMILES O=O
- (9Z,12Z)-octadecadienoyl-CoA (MNXM735506; chebi:57383), C39H62N7O17P3S, charge -4, SMILES CCCCC/C=C\C/C=C\CCCCCCCC(=O)SCCNC(=O)CCNC(=O)[C@H](O)C(C)(C)COP(=O)([O-])OP(=O)([O-])OC[C@H]1O[C@@H](N2C=NC3=C2N=CN=C3N)[C@H](O)[C@@H]1OP(=O)([O-])[O-]
- oxidized [NADPH--hemoprotein reductase] (MNXM1090406; rheaG:11965)
- (9Z,12Z)-18-hydroxyoctadecadienoyl-CoA (MNXM146247; chebi:84904), C39H62N7O18P3S, charge -4, SMILES CC(C)(COP(=O)([O-])OP(=O)([O-])OC[C@H]1O[C@@H](N2C=NC3=C2N=CN=C3N)[C@H](O)[C@@H]1OP(=O)([O-])[O-])[C@@H](O)C(=O)NCCC(=O)NCCSC(=O)CCCCCCC/C=C\C/C=C\CCCCCO
- H2O (WATER; mnx:WATER), H2O, charge 0, SMILES [H]O[H]
EC numbers: 1.14.14.129 (long-chain acyl-CoA omega-monooxygenase)

The same reaction in each source database:
- Rhea 45076: (9Z,12Z)-octadecadienoyl-CoA + reduced [NADPH--hemoprotein reductase] + O2 = (9Z,12Z)-18-hydroxyoctadecadienoyl-CoA + oxidized [NADPH--hemoprotein reductase] + H2O + H(+)
